Equation: 17beta-hydroxy-5alpha-androstan-3-one + NADP(+) = testosterone + NADPH + H(+)
Left side:
- 17beta-hydroxy-5alpha-androstan-3-one [17β-hydroxy-5α-androstan-3-one]: CHEBI:16330; formula C19H30O2, charge 0; SMILES C[C@]12CCC(=O)C[C@@H]1CC[C@@H]1[C@@H]2CC[C@]2(C)[C@@H](O)CC[C@@H]12
- NADP(+) [NADP(3−)]: CHEBI:58349; formula C21H25N7O17P3, charge -3; SMILES NC(=O)c1ccc[n+]([C@@H]2O[C@H](COP(=O)([O-])OP(=O)([O-])OC[C@H]3O[C@@H](n4cnc5c(N)ncnc54)[C@H](OP(=O)([O-])[O-])[C@@H]3O)[C@@H](O)[C@H]2O)c1
Right side:
- testosterone: CHEBI:17347; formula C19H28O2, charge 0; SMILES C[C@]12CC[C@H]3[C@@H](CCC4=CC(=O)CC[C@@]43C)[C@@H]1CC[C@@H]2O
- NADPH [NADPH(4−)]: CHEBI:57783; formula C21H26N7O17P3, charge -4; SMILES NC(=O)C1=CN([C@@H]2O[C@H](COP(=O)([O-])OP(=O)([O-])OC[C@H]3O[C@@H](n4cnc5c(N)ncnc54)[C@H](OP(=O)([O-])[O-])[C@@H]3O)[C@@H](O)[C@H]2O)C=CC1
- H(+) [hydron]: CHEBI:15378; formula H, charge 1; SMILES [H+]
Reaction SMILES (left to right): [H][C@@]12CC[C@]3([H])[C@]([H])(CC[C@]4(C)[C@@H](O)CC[C@@]34[H])[C@@]1(C)CCC(=O)C2.NC(=O)C1=CC=C[N+]([C@@H]2O[C@H](COP(=O)([O-])OP(=O)([O-])OC[C@H]3O[C@@H](N4C=NC5=C4N=CN=C5N)[C@H](OP(=O)([O-])[O-])[C@@H]3O)[C@@H](O)[C@H]2O)=C1>>[H][C@@]12CCC3=CC(=O)CC[C@]3(C)[C@@]1([H])CC[C@]1(C)[C@@H](O)CC[C@@]21[H].NC(=O)C1=CN([C@@H]2O[C@H](COP(=O)([O-])OP(=O)([O-])OC[C@H]3O[C@@H](N4C=NC5=C4N=CN=C5N)[C@H](OP(=O)([O-])[O-])[C@@H]3O)[C@@H](O)[C@H]2O)C=CC1.[H+]
Status: approved, chemically balanced.
Specific form of: a 3-oxo-5alpha-steroid + NADP(+) = a 3-oxo-Delta(4)-steroid + NADPH + H(+) (RHEA:54384)

Enzymes curated in Swiss-Prot (18 proteins, 11 organisms):
- Homo sapiens (Human): SRD5A1 (P18405; physiological direction right-to-left; experimental; PMID:2339109, PMID:23685396); SRD5A2 (P31213; physiological direction right-to-left; experimental; PMID:10898110, PMID:23685396); SRD5A3 (Q9H8P0; physiological direction right-to-left; experimental; PMID:26855069)
- Rattus norvegicus (Rat): Srd5a1 (P24008; physiological direction right-to-left; experimental; PMID:2339109); Srd5a2 (P31214; physiological direction right-to-left; experimental; PMID:1527072); Srd5a3 (Q5RJM1; physiological direction right-to-left; by similarity)
- Ailuropoda melanoleuca (Giant panda): SRD5A3 (D2HBV9; physiological direction right-to-left; by similarity)
- Bos taurus (Bovine): SRD5A1 (A5PJS2; physiological direction right-to-left; by similarity)
- Danio rerio (Zebrafish) (Brachydanio rerio): srd5a3 (Q5RIU9; physiological direction right-to-left; by similarity)
- Macaca fascicularis (Crab-eating macaque) (Cynomolgus monkey): SRD5A1 (Q28891; physiological direction right-to-left; by similarity); SRD5A2 (Q28892; physiological direction right-to-left; by similarity)
- Mesocricetus auratus (Golden hamster): Srd5a3 (C7T2J9; physiological direction right-to-left; by similarity)
- Mus musculus (Mouse): Srd5a1 (Q68FF9; physiological direction right-to-left; by similarity); Srd5a2 (Q99N99; physiological direction right-to-left; by similarity); Srd5a3 (Q9WUP4; physiological direction right-to-left; by similarity)
- Sus scrofa (Pig): SRD5A2 (O18765; physiological direction right-to-left; by similarity)
- Xenopus laevis (African clawed frog): srd5a3 (Q8AVI9; physiological direction right-to-left; by similarity)
- Xenopus tropicalis (Western clawed frog) (Silurana tropicalis): srd5a3 (Q0P4J9; physiological direction right-to-left; by similarity)

Literature: PMID:26855069, PMID:23685396, PMID:10898110, PMID:17986282, PMID:2339109, PMID:23246684

Enzyme classification: EC 1.3.1.22, 3-oxo-5alpha-steroid 4-dehydrogenase (NADP(+))
Gene Ontology function: GO:0047751 3-oxo-5-alpha-steroid 4-dehydrogenase (NADP+) activity
Cross-references: Reactome R-HSA-469659.4; Reactome R-HSA-9705713.2; Reactome R-HSA-9705714.2; MetaCyc RXN66-343; KEGG R02497
Rhea entry RHEA:50820.
